A drug

Efficacy
* Antitussive

Targets
* SIGMAR1
* GRIN (NMDAR)

Pathways of the targets
* Neuroactive ligand-receptor interaction (hsa04080)
* Glutamatergic synapse (hsa04724)

Metabolism
* Enzyme: CYP2D6

Interactions
* Drug interaction

Class
* Neuropsychiatric agent
* DG01498  NMDA receptor antagonist
* Metabolizing enzyme substrate
* DG01644  CYP2D6 substrate

The drug described above: Dextromethorphan polistirex (USAN)
KEGG drug D03744
Also called: Delsym (TN)

Classification
* Anatomical Therapeutic Chemical (ATC) classification > R RESPIRATORY SYSTEM > R05 COUGH AND COLD PREPARATIONS > R05D COUGH SUPPRESSANTS, EXCL. COMBINATIONS WITH EXPECTORANTS > R05DA Opium alkaloids and derivatives > R05DA09 Dextromethorphan
* Drug groups > Neuropsychiatric agent > DG01498  NMDA receptor antagonist > DG01078  Dextromethorphan
* Drug groups > Metabolizing enzyme substrate > DG01644  CYP2D6 substrate > DG01078  Dextromethorphan
* Target-based classification of drugs > Ion channels > Ligand-gated ion channels > Glutamate (ionotropic), NMDA > GRIN (NMDAR)
* Target-based classification of drugs > Transporters > Other transporters > Auxiliary transport proteins (TC:8.A) > SIGMAR1
* Drug metabolizing enzymes and transporters [br08309.html] > Drug metabolizing enzymes

Comment
* Opium alkaloid, morphinan, nonnarcotic
* ATC code: R05DA09
* Chemical structure group: DG01078
* Product (DG01078): D00848<JP>
* Product (mixture): D11647<US>

Cross-references
* PubChem: 17397833
